A biochemical reaction

Equation:
GTP + Formate <=> dGTP + CO2 + H2O

Compounds:
* H2O (C00001, H2O)
* CO2 (C00011, CO2)
* GTP (C00044, C10H16N5O14P3)
* Formate (C00058, CH2O2)
* dGTP (C00286, C10H16N5O13P3)

Substrate-product pairs:
* GTP / dGTP (RC00613)

Pathways:
* Purine metabolism (map00230)
* Metabolic pathways (map01100)
* Nucleotide metabolism (map01232)

Name of this reaction: GTP:formate 2'-oxidoreductase
KEGG reaction R11633

Enzymes:
* ribonucleoside-triphosphate reductase (formate) (EC 1.1.98.6)

Orthologs:
* ribonucleoside-triphosphate reductase (formate) (nrdD, K21636): E. coli nrdD

Cross-references:
* RHEA: 51627
